A lipid-related gene of Caenorhabditis elegans (LIPID MAPS Proteome Database).

GO function: acyl-CoA hydrolase activity (IEA)
GO process: acyl-CoA metabolic process (IEA)
Domains: Acyl-CoA thioesterase

This is C37H5.13, Protein C37H5.13 (Caenorhabditis elegans).